Reactions and enzymes of one metabolic pathway
- aminomuconate-semialdehyde dehydrogenase (EC 1.2.1.32) [Homo sapiens ALDH8A1; Mus musculus Aldh8a1]; 2-hydroxymuconate-6-semialdehyde dehydrogenase (EC 1.2.1.85): 2-hydroxymuconate-6-semialdehyde + NAD+ + H2O = (2Z,4E)-2-hydroxyhexa-2,4-dienedioate + NADH + 2 H+
   note: natural substrates
   ids: KEGG R02762; MetaCyc RXN-8527; BRENDA BR50236,BS258087,BS370776
-  (EC 1.13.11): 4-amino-3-hydroxybenzoate + dioxygen = H+ + (2Z,4Z)-2-amino-5-formylhexa-2,4-dienedioate
   note: natural substrates
   ids: MetaCyc RXN-13134
- 2-hydroxymuconate tautomerase (EC 5.3.2.6) [Bacillus subtilis subsp. subtilis str. 168 ywhB];  (EC 5.3.2.M1): (2Z,4E)-2-hydroxyhexa-2,4-dienedioate = (3E)-2-oxohex-3-enedioate
   note: |FRAME: CPD-13339| spontaneously converts to |FRAME: CPD-8742| in an aqueous solution, but the process is slow (about a 7-min half-life under the experimental conditions) |CITS: [9573204]|.; natural substrates
   ids: KEGG R03966; MetaCyc RXN-12354,RXN-8529; SABIO-RK 3703; BRENDA BR50210,BS419260,BS419261,BS419897
-  (EC 3.5.99): H+ + (2Z,4Z)-2-amino-5-formylhexa-2,4-dienedioate + H2O = (2Z,4Z)-2-hydroxy-5-carboxymuconate-6-semialdehyde + ammonium
   note: natural substrates
   ids: MetaCyc RXN-13135
- 2-oxo-3-hexenedioate decarboxylase (EC 4.1.1.77): (3E)-2-oxohex-3-enedioate + H+ = (2Z)-2-hydroxypenta-2,4-dienoate + CO2
   note: natural substrates
   ids: MetaCyc 4.1.1.77-RXN
- no enzyme assigned: (2Z,4Z)-2-hydroxy-5-carboxymuconate-6-semialdehyde + H+ = (2Z,4E)-2-hydroxy-6-oxohexa-2,4-dienoate + CO2
   note: natural substrates
   ids: MetaCyc RXN-10883
Gene names in square brackets are Swiss-Prot proteins with that EC number.

Pathway: 4-amino-3-hydroxybenzoate degradation (MetaCyc pathway; reactions matched in BKMS-react)